Prolidase Deficiency (PD)
Source: PathBank, through Pathway Commons. Organism: Homo sapiens.
Genes (24): ALDH4A1, ARG1, ASL, ASS1, CKB, CPS1, DAO, EGLN1, EGLN2, EGLN3, EPRS1, GAMT, GATM, GLUD1, GOT1, NOS1, OAT, OTC, P4HA3, PRODH, PYCR2, RARS1, RARS2, SLC25A15
Small molecules (42): (N(omega)-L-arginino)succinic acid; 1-pyrroline-2-carboxylic acid; 1-pyrroline-3-hydroxy-5-carboxylic acid; 1-pyrroline-5-carboxylic acid; 2-oxoglutaric acid; 4-hydroxy-1-pyrroline-2-carboxylic acid; 4-hydroxy-2-oxoglutaric acid; 4-hydroxy-L-glutamate(2-); ADP; ATP; D-proline; L-4-hydroxyglutamic semialdehyde; L-arginine; L-aspartic acid; L-citrulline; L-glutamic 5-semialdehyde; L-glutamic acid; L-ornithine; L-proline; N(5)-[(hydroxyamino)(imino)methyl]-L-ornithine; N-phosphocreatine; NAD(+); NADH; S-adenosyl-L-homocysteine; S-adenosyl-L-methionine; adenosine 5'-monophosphate; ammonia; carbamoyl phosphate; carbon dioxide; creatine; diphosphate(4-); fumaric acid; glycine; guanidinoacetic acid; hydrogen peroxide; nitric oxide; oxaloacetic acid; phosphoric acid; succinic acid; trans-4-hydroxy-L-proline; urea; water
The pairs below are inferred automatically from reactions and complexes. Any citations are for those, not for the pair itself.

Binary relations derived from the pathway's reactions:
ALDH4A1 catalyses a step that precedes the step catalysed by CPS1, GLUD1, PRODH; OAT [PMID 454616, 1737786, 2088925, 3944130, 6819292, 8621661 and 3 more].
ARG1 catalyses a step that precedes the step catalysed by SLC25A15 [PMID 1008818, 2241902, 2515788, 7649538, 10369256, 12807890 and 3 more].
ASL catalyses a step that precedes the step catalysed by ARG1 [PMID 1008818, 2241902, 2263616, 2515788, 3463959, 6784763 and 5 more]; RARS1 [PMID 2263616, 6784763, 9256435, 16055448]; RARS2 [PMID 6784763].
ASS1 catalyses a step that precedes the step catalysed by ASL [PMID 518841, 2263616, 6766737, 6784763, 9256435, 17496144 and 3 more]; EPRS1.
CPS1 catalyses a step that precedes the step catalysed by OTC [PMID 893420, 3782067, 6249820, 6372096, 7248316, 10347186 and 3 more].
Each of EGLN1, EGLN2, EGLN3, P4HA3 catalyses a step that precedes the step catalysed by PYCR2.
GAMT catalyses a step that precedes the step catalysed by CKB [PMID 2001229, 2324105, 2883200, 2914937, 3034271, 4524644 and 7 more].
GATM catalyses a step that precedes the step catalysed by OAT [PMID 3800397, 6819292]; OTC [PMID 893420, 3782067, 3800397]; RARS1, RARS2.
GLUD1 catalyses a step that precedes the step catalysed by ALDH4A1, CPS1; OAT [PMID 429360, 1737786, 6819292, 9514741, 11903050, 12054821].
GOT1 catalyses a step that precedes the step catalysed by EGLN1, EGLN2, EGLN3, P4HA3.
OAT catalyses a step that precedes the step catalysed by ALDH4A1 [PMID 454616, 2088925, 3944130, 6819292, 8621661, 9514741 and 2 more]; GATM; GLUD1 [PMID 429360, 1737786, 6819292, 9514741, 11903050, 12054821]; OTC [PMID 1737786, 6372096, 6819292, 9514741, 11237854, 12538786].
OTC catalyses a step that precedes the step catalysed by SLC25A15 [PMID 6372096, 10369256, 11237854, 12538786, 12807890, 12948741 and 1 more].
PRODH catalyses a step that precedes the step catalysed by ALDH4A1 [PMID 8621661, 9700195, 10192398].
Each of RARS1, RARS2 catalyses a step that precedes the step catalysed by EPRS1.
SLC25A15 catalyses a step that precedes the step catalysed by ASS1 [PMID 518841, 10369256, 12807890, 12948741, 17496144, 18263583 and 2 more]; GATM [PMID 8547310, 14598172]; OAT [PMID 9514741, 14598172]; OTC [PMID 6372096, 10369256, 11237854, 12538786, 12807890, 12948741 and 1 more].
Each of 1-pyrroline-5-carboxylic acid, 1-pyrroline-3-hydroxy-5-carboxylic acid is consumed under control of ALDH4A1, PRODH.
water is consumed under control of ALDH4A1, CPS1, GLUD1.
S-adenosyl-L-methionine is consumed under control of GAMT [PMID 2001229].
ATP is consumed under control of CPS1, RARS1, RARS2.
glycine is consumed under control of GATM [PMID 8547310].
(N(omega)-L-arginino)succinic acid is consumed under control of ASL.
L-ornithine is consumed under control of GATM, OAT, OTC.
NAD(+) is consumed under control of ALDH4A1, GLUD1.
L-glutamic acid is consumed under control of ALDH4A1, GLUD1, OAT.
Each of ammonia, carbon dioxide is consumed under control of CPS1.
D-proline is consumed under control of DAO [PMID 16141519].
4-hydroxy-L-glutamate(2-) is consumed under control of ALDH4A1, GOT1, PRODH.
guanidinoacetic acid is consumed under control of GAMT [PMID 2001229, 8651275]; GATM [PMID 8547310].
Each of L-citrulline, L-aspartic acid is consumed under control of ASS1.
L-arginine is consumed under control of ARG1, GATM, NOS1, RARS1, RARS2.
NADH is consumed under control of ALDH4A1.
creatine is consumed under control of CKB [PMID 2883200, 3034271].
L-proline is consumed under control of EGLN1, EGLN2, EGLN3, EPRS1, P4HA3, PYCR2; PRODH [PMID 10192398].
L-glutamic 5-semialdehyde is consumed under control of ALDH4A1; OAT [PMID 9514741].
carbamoyl phosphate is consumed under control of OTC.
trans-4-hydroxy-L-proline is consumed under control of DAO, PRODH, PYCR2.
L-4-hydroxyglutamic semialdehyde is consumed under control of PRODH.
oxaloacetic acid is consumed under control of GOT1.
2-oxoglutaric acid is consumed under control of EGLN1, EGLN2, EGLN3, OAT, P4HA3.
1-pyrroline-5-carboxylic acid is used to produce L-glutamic 5-semialdehyde, L-glutamic acid, L-proline, NADH.
water is used to produce 2-oxoglutaric acid, ADP, L-glutamic acid, NADH, ammonia, carbamoyl phosphate, phosphoric acid.
S-adenosyl-L-methionine is used to produce S-adenosyl-L-homocysteine [PMID 1528988, 1594447, 1847521, 1965190, 2001229, 2403362 and 29 more]; creatine [PMID 2001229].
ATP is used to produce ADP, adenosine 5'-monophosphate, carbamoyl phosphate, diphosphate(4-), phosphoric acid.
glycine is used to produce L-ornithine; guanidinoacetic acid [PMID 8547310].
(N(omega)-L-arginino)succinic acid is used to produce L-arginine, fumaric acid.
L-ornithine is used to produce L-arginine, L-citrulline, L-glutamic 5-semialdehyde, L-glutamic acid, glycine.
NAD(+) is used to produce 2-oxoglutaric acid, L-glutamic acid, NADH, ammonia.
L-glutamic acid is used to produce 1-pyrroline-5-carboxylic acid, 2-oxoglutaric acid, L-ornithine, NAD(+), NADH, ammonia, water.
Each of ammonia, carbon dioxide is used to produce ADP, carbamoyl phosphate, phosphoric acid.
D-proline is used to produce 1-pyrroline-2-carboxylic acid, ammonia; hydrogen peroxide [PMID 16141519].
4-hydroxy-L-glutamate(2-) is used to produce 4-hydroxy-2-oxoglutaric acid, L-4-hydroxyglutamic semialdehyde, L-aspartic acid.
guanidinoacetic acid is used to produce glycine [PMID 8547310]; L-arginine; S-adenosyl-L-homocysteine, creatine [PMID 2001229].
Each of L-citrulline, L-aspartic acid is used to produce (N(omega)-L-arginino)succinic acid, adenosine 5'-monophosphate.
L-arginine is used to produce L-ornithine, N(5)-[(hydroxyamino)(imino)methyl]-L-ornithine, adenosine 5'-monophosphate, diphosphate(4-), guanidinoacetic acid, urea; nitric oxide [PMID 10376602, 10376603, 10908731, 11029009, 11029403, 11044445 and 13 more].
NADH is used to produce 1-pyrroline-5-carboxylic acid, NAD(+), water.
creatine is used to produce N-phosphocreatine.
L-proline is used to produce 1-pyrroline-5-carboxylic acid, D-proline, succinic acid; adenosine 5'-monophosphate [PMID 911815, 1874447, 1998498, 2176490, 2785919, 3170595 and 23 more]; trans-4-hydroxy-L-proline [PMID 2543975, 3034602, 12714038].
L-glutamic 5-semialdehyde is used to produce 1-pyrroline-5-carboxylic acid, 2-oxoglutaric acid, L-glutamic acid, L-ornithine.
carbamoyl phosphate is used to produce L-citrulline.
trans-4-hydroxy-L-proline is used to produce 1-pyrroline-3-hydroxy-5-carboxylic acid, 4-hydroxy-1-pyrroline-2-carboxylic acid, ammonia, hydrogen peroxide.
1-pyrroline-3-hydroxy-5-carboxylic acid is used to produce 4-hydroxy-L-glutamate(2-), L-4-hydroxyglutamic semialdehyde, trans-4-hydroxy-L-proline.
L-4-hydroxyglutamic semialdehyde is used to produce 1-pyrroline-3-hydroxy-5-carboxylic acid, 4-hydroxy-L-glutamate(2-).
oxaloacetic acid is used to produce 4-hydroxy-2-oxoglutaric acid, L-aspartic acid.
2-oxoglutaric acid is used to produce L-glutamic 5-semialdehyde, L-glutamic acid, succinic acid, trans-4-hydroxy-L-proline.
ALDH4A1 controls production of 1-pyrroline-5-carboxylic acid, 4-hydroxy-L-glutamate(2-), L-glutamic acid, NAD(+), NADH, water; L-4-hydroxyglutamic semialdehyde [PMID 15849464].
ARG1 controls production of L-ornithine; urea [PMID 1008818, 2241902, 2515788, 7649538, 16141327].
ASL controls production of L-arginine, fumaric acid.
ASS1 controls production of (N(omega)-L-arginino)succinic acid, adenosine 5'-monophosphate.
CKB controls production of N-phosphocreatine.
CPS1 controls production of ADP, carbamoyl phosphate, phosphoric acid.
DAO controls production of 1-pyrroline-2-carboxylic acid, 4-hydroxy-1-pyrroline-2-carboxylic acid, ammonia; hydrogen peroxide [PMID 8103425, 9153402, 16141519, 16616139, 17088322].
Each of EGLN1, EGLN2, EGLN3, P4HA3 controls production of succinic acid, trans-4-hydroxy-L-proline.
EPRS1 controls production of adenosine 5'-monophosphate.
GAMT controls production of S-adenosyl-L-homocysteine, creatine [PMID 2001229].
GATM controls production of glycine [PMID 8547310]; L-arginine, L-ornithine; guanidinoacetic acid [PMID 8547310, 9148748, 9218780, 11555793].
GLUD1 controls production of 2-oxoglutaric acid, NADH, ammonia.
GOT1 controls production of 4-hydroxy-2-oxoglutaric acid, L-aspartic acid.
NOS1 controls production of nitric oxide [PMID 7526779, 8782602, 8879752, 9173876, 10206825, 10956627 and 8 more]; N(5)-[(hydroxyamino)(imino)methyl]-L-ornithine.
OAT controls production of 2-oxoglutaric acid, L-glutamic acid, L-ornithine; L-glutamic 5-semialdehyde [PMID 9514741].
OTC controls production of L-citrulline [PMID 6372096, 12538786].
PRODH controls production of 1-pyrroline-3-hydroxy-5-carboxylic acid, 1-pyrroline-5-carboxylic acid, 4-hydroxy-L-glutamate(2-), L-4-hydroxyglutamic semialdehyde, L-proline, trans-4-hydroxy-L-proline.
PYCR2 controls production of 1-pyrroline-3-hydroxy-5-carboxylic acid, 1-pyrroline-5-carboxylic acid.
Each of RARS1, RARS2 controls production of adenosine 5'-monophosphate, diphosphate(4-).
1-pyrroline-5-carboxylic acid reacts with NAD(+), water.
water reacts with ATP, L-glutamic acid, NAD(+), ammonia; carbon dioxide [PMID 7011879, 7574487, 7672338, 10677517, 10938543, 11101628 and 10 more].
S-adenosyl-L-methionine reacts with guanidinoacetic acid [PMID 2001229].
ATP reacts with L-arginine, ammonia, carbon dioxide.
glycine reacts with L-arginine.
L-ornithine reacts with 2-oxoglutaric acid, carbamoyl phosphate, guanidinoacetic acid.
NAD(+) reacts with L-glutamic acid.
L-glutamic acid reacts with L-glutamic 5-semialdehyde, NADH.
ammonia reacts with carbon dioxide.
4-hydroxy-L-glutamate(2-) reacts with oxaloacetic acid.
L-citrulline reacts with L-aspartic acid.
L-proline reacts with 2-oxoglutaric acid.
SLC25A15 controls transport of the chemical L-ornithine; L-citrulline [PMID 14598172].